Curated chemical-gene interactions, Comparative Toxicogenomics Database
Organism: Gallus gallus

The compound results in decreased expression of mRNA:
- CYP7A1, HNF4A, NR5A2 (PMID 15629111)

The compound results in increased expression of mRNA:
- CYP3A7, NR0B2 (PMID 15629111)

Compound: Chenodeoxycholic Acid (MeSH D002635)
